Pathway figure: Resistin-Like Molecule A Dysregulates Cardiac Bioenergetics in Neonatal Rat Cardiomyocytes
Paper: Resistin-Like Molecule α Dysregulates Cardiac Bioenergetics in Neonatal Rat Cardiomyocytes. Bingdong Tao, et al. Front Cardiovasc Med. 2021;8:574708. PMC8107692, F6
Possible Homo sapiens genes, matched automatically to the figure's text: TFAM, TOP1MT, POLG2, POLRMT, ACADM, ACADS, PDK4, PDK1, PPARA, CPT1A, CPT1B
Possible Mus musculus genes, matched automatically to the figure's text: Tfam, Top1mt, Polg2, Polrmt, Acadm, Acads, Pdk4, Pdk1, Ppara, fa, Cpt1a, Cpt1b

Caption: Schematic model of RELMα mediated mitochondrial and cardiac dysfunction. Rodent isoform of resistin RELMα, also known as hypoxia induced mitogenic factor (HIMF), attenuates adenosine triphosphate (ATP)-linked OCR, fatty acid oxidation (FAO) and partially increases glycolytic oxidation as compensatory mechanism in NRCMs. Mechanistically, RELMα attenuates PGC1α/PPARα/ERRα signaling axis which leads to down regulation of mitochondrial biogenesis genes (TFAM, TOP1MT, POLG2, and POLRMT), FAO metabolic genes (LCAD, VLCAD, ACADM, ACADS) as well as mitochondrial fatty acid (FA) transporter genes (Cpt-1a, Cpt-1b). Etomoxir (inhibitor of long chain FA) also limits FA availability to mitochondria, thus, less FAO (β-oxidation) further limits Acetyl-CoA production (substrate for TCA cycle). Slowdown of TCA cycle also impairs reduced NAD (nicotinamide adenine dinucleotide) i.e., NADH production utilized by oxidative phosphorylation (OXPHOS) pathway for ATP production through electron transport chain. RELMα partially increases glycolytic oxidation and increases pyruvate dehydrogenase kinase (PDK-1, 4) gene expression which also inhibits conversion of pyruvate to acetyl-CoA for TCA cycle. Persistent decrease in FAO and ATP-linked OCR leads to mitochondrial dysfunction which affects cardiac bioenergetics, thus, cardiac dysfunction.
